Organism: Homo sapiens
EC: 6.2.1.2, 6.2.1.25
Location: Mitochondrion matrix
General function: Involved in catalytic activity
Specific function: Has medium-chain fatty acid:CoA ligase activity with broad substrate specificity (in vitro). Acts on acids from C(4) to C(11) and on the corresponding 3-hydroxy- and 2,3- or 3,4-unsaturated acids (in vitro).
Domains: AMP-binding (PF00501)

Reactions
reaction R01176 (experimental data)

Pathways
Butanoate metabolism (map00650); Phenylalanine metabolism (map00360)

Associated metabolites
Magnesium; Manganese; Potassium; Palmityl-CoA; Heptadecanoyl CoA; Stearoyl-CoA; Eicosanoyl-CoA; Acetyl-CoA; Propionyl-CoA; Butyryl-CoA; Pentanoyl-CoA; Heptanoyl-CoA; Octanoyl-CoA; Nonanoyl-CoA; Decanoyl-CoA (n-C10:0CoA); Undecanoyl-CoA; Lauroyl-CoA; Tetracosanoyl-CoA; Crotonoyl-CoA; Glutaconyl-CoA; trans-2-Hexenoyl-CoA; (2E)-Octenoyl-CoA; (2E)-Decenoyl-CoA; (2E)-Tetradecenoyl-CoA; 3Z-dodecenoyl-CoA; (2E)-Dodecenoyl-CoA; Isobutyryl-CoA; 2-Methylhexanoyl-CoA; Isovaleryl-CoA; Pristanoyl-CoA; Butyric acid; Valeric acid; Caproic acid; Heptanoic acid; Pelargonic acid; Undecanoic acid; 2-Methylbutyryl-CoA; Acrylyl-CoA; (2E)-Hexadecenoyl-CoA; trans-Octadec-2-enoyl-CoA; Hexanoyl-CoA; Adenosine triphosphate; Coenzyme A; Adenosine monophosphate; Pyrophosphate

Gene Ontology
Biological process: xenobiotic metabolic process; fatty acid metabolic process; small molecule metabolic process
Cellular component: mitochondrial matrix
Function: catalytic activity
Molecular function: metal ion binding; ATP binding; butyrate-CoA ligase activity
Process: metabolic process

References
PMID 15616553, PMID 15221005, PMID 12616642, PMID 10434065, PMID 19634011

Protein: Acyl-coenzyme A synthetase ACSM2B, mitochondrial (gene ACSM2B, UniProt Q68CK6, HMDBP08700, locus 16p12.3); also called Acyl-CoA synthetase medium-chain family member 2B, Butyrate--CoA ligase 2B, Butyryl-coenzyme A synthetase 2B, Middle-chain acyl-CoA synthetase 2B, Xenobiotic/medium-chain fatty acid-CoA ligase HXM-A